Pathway figure: Lipoprotein(a), a Lethal Player in Calcific Aortic Valve Disease
Paper: Lipoprotein(a), a Lethal Player in Calcific Aortic Valve Disease. Jiahui Hu, et al. Front Cell Dev Biol. 2022;10:812368. PMC8830536, F2
Possible Homo sapiens genes, matched automatically to the figure's text: CTNNB1, LPA, CCR2, ICAM1, BMP2, PFKFB3, RUNX2, TLR2, TLR4

Caption: Mechanisms of Lp(a)-induced CAVD. Schematic diagram depicts the mechanism of Lp(a)-induced CAVD. The main pathophysiological processes involving Lp(a) in CAVD include endothelial dysfunction, indirect promotion of foam cell formation through OxPL, valvular calcification and so on. Valvular calcification of VICs plays an important role in the occurrence and development of Lp(a)-mediated CAVD. This process of phenotypic transformation is mainly including the Notch signal pathway and NF-κB receptor activator pathway, and is also partially mediated by inflammation, oxidative stress, and the Wnt signal pathway. OxPL, oxidized phospholipids; Lp(a), lipoprotein (a); ATX, autotaxin; Lp-PLA2, lipoprotein-associated phospholipase A2; MCP-1, monocyte-macrophage chemoattractant protein-1; CCR2, C-C chemokine receptor type 2; LPC, lysophosphatidylcholine; LysoPA, lysophosphatidic acid; LPAR, lysophospholipid receptor; GLUT1, glucose transporter type 1; VCAM-1, vascular cell adhesion molecule-1; ICAM1-1, intercellular adhesion molecule-1; IL-6, interleukin 6; BMP-2, bone morphogenetic protein-2; IKKα, IkappaB kinase-alpha; TLR,; Toll-like receptor; VECs, endothelial cells; VICs, valvular interstitial cells.
